# PHGDH (phosphoglycerate dehydrogenase)

Organism: Homo sapiens
Source: PhosphoSitePlus regulatory sites

Modified sites with a known effect (7):
- T57 phosphorylation: GLIVRSAtKVTADVI | domain 2-Hacid_dh | process: carcinogenesis, induced; cell growth, induced; apoptosis, inhibited | PMID 23374352
- K58 acetylation: LIVRSATkVTADVIN | domain 2-Hacid_dh | function: protein degradation | process: carcinogenesis, inhibited | PMID 32783943
- T78 phosphorylation: QVVGRAGtGVDNVDL | domain 2-Hacid_dh | process: carcinogenesis, induced; cell growth, induced; apoptosis, inhibited | PMID 23374352
- K146 ubiquitylation: MGTELNGkTLGILGL | domain 2-Hacid_dh; 2-Hacid_dh_C | function: enzymatic activity, induced | process: cell motility, induced; cell adhesion, induced; transcription, induced | note: SETD1A-mediated increase H3K9m3, increasing cell adhesion gene transcription and promoting CRC metastasis;  expressions of cell adhesion genes LAMC2 and CYR61 | PMID 34720086
- R236 monomethylation: VRVVNCArGGIVDEG | domain 2-Hacid_dh; 2-Hacid_dh_C | function: enzymatic activity, induced | process: carcinogenesis, induced; cell growth, induced | note: increases substrate affinity, hypermethylated at R236 in human HCC | PMID 36823188
- K310 ubiquitylation: FVDMVKGkSLTGVVN | function: protein degradation | PMID 35788583
- K330 ubiquitylation: SAFSPHTkPWIGLAE | domain PGDH_inter | function: protein degradation | process: carcinogenesis, inhibited; cell growth, inhibited | PMID 32478681; 35788583

Protein type: Amino Acid Metabolism - glycine, serine and threonine; Cell development/differentiation; EC 1.1.1.95; Oxidoreductase
UniProt: O43175
